Snap25 (synaptosome associated protein 25)
Rattus norvegicus, PhosphoSitePlus regulatory sites

Protein type: Vesicle
UniProt: P60881

Modified sites with a known effect (1):
- T138 phosphorylation: GGFIRRVtNDARENE | domain SNAP-25 | function: molecular association, regulation | process: neural plasticity; exocytosis, inhibited; signaling pathway regulation | protein binding: STX1A (disrupted) | PMID 26721188; 30728295
